A pathway in Homo sapiens.

Interactions (the order is not curated; it follows the arrows of the diagram):
1. Caffeine -| (ADRA1A, ADRA1B, ADRA1D)
2. (ADRA1A, ADRA1B, ADRA1D) -| (ADCY1, ADCY2, ADCY3, ADCY4, ADCY5, ADCY6, ADCY7, ADCY8, ADCY9)
3. Caffeine -| ADORA3
4. ADORA3 -| (ADCY1, ADCY2, ADCY3, ADCY4, ADCY5, ADCY6, ADCY7, ADCY8, ADCY9)
5. Caffeine -| ADORA2A
6. ADORA2A stimulates (ADCY1, ADCY2, ADCY3, ADCY4, ADCY5, ADCY6, ADCY7, ADCY8, ADCY9)
7. Caffeine -| ADORA2B
8. ADORA2B stimulates (ADCY1, ADCY2, ADCY3, ADCY4, ADCY5, ADCY6, ADCY7, ADCY8, ADCY9)
9. Caffeine stimulates (RYR2, RYR3)
10. Ca²⁺ [endoplasmic reticulum] -> Ca²⁺
11. Ca²⁺ binds (CALM1, CALM2, CALM3)
12. (CALM1, CALM2, CALM3) stimulates NOS3
13. ATP modifies cAMP (catalysed by (ADCY1, ADCY2, ADCY3, ADCY4, ADCY5, ADCY6, ADCY7, ADCY8, ADCY9))
14. cAMP -| MYLK
15. cAMP modifies AMP (catalysed by (PDE3A, PDE3B, PDE4A, PDE4B, PDE4D))
16. MYLK stimulates PPP1CB:PPP1R12A:PPP1R12C complex
17. PPP1CB:PPP1R12A:PPP1R12C complex -| [Myosin-actin interaction]
18. [Myosin-actin interaction] => Vasodilation
19. Caffeine -| (PDE3A, PDE3B, PDE4A, PDE4B, PDE4D)
20. Arginine modifies NO (catalysed by NOS3)
21. NO -> NO
22. NO stimulates GUCY1A2:GUCY1A3 (GUCY1A1):GUCY1B2 complex
23. GTP modifies cGMP (catalysed by GUCY1A2:GUCY1A3 (GUCY1A1):GUCY1B2 complex)
24. cGMP => Vasodilation

Also drawn, without a connecting line: Adenosine

Genes and proteins (33): ADRA1A, RYR2, ADRA1B, ADRA1D, ADORA3, ADCY1, ADCY2, ADCY3, ADCY4, ADCY5, ADCY6, ADCY7, ADCY8, ADCY9, ADORA2A, ADORA2B, MYLK, PPP1CB, PPP1R12A, PPP1R12C, PDE3A, PDE3B, PDE4A, PDE4B, PDE4D, NOS3, GUCY1A2, GUCY1A1, GUCY1B2, CALM1, CALM2, CALM3, RYR3

Metabolites: Adenosine, Caffeine, ATP, cAMP, AMP, Arginine, NO, GTP, cGMP, Ca²⁺

Pathway name: Caffeine in blood vessels
Homo sapiens pathway, WikiPathways WP5601
Classified as: vascular associated smooth muscle cell; endothelial cell; caffeine drug pathway; caffeine metabolic pathway

In vascular smooth muscle, caffeine promotes relaxation by inhibiting myosin light-chain kinase (MLCK) through cAMP elevation and activating myosin light-chain phosphatase (MLCP), reducing myosin–actin interaction.  As a nonselective adenosine receptor antagonist, caffeine blocks A₁/A₃ receptors (which normally lower cAMP) and A₂A/A₂B receptors (which normally raise cAMP), thereby altering adenylate cyclase activity.  In endothelial cells, caffeine increases intracellular Ca²⁺, activating eNOS to produce nitric oxide (NO), which diffuses to smooth muscle and stimulates cGMP signaling, further promoting vasodilation.  Inspired by Figure 1 in Kumar and Lipshultz, 2019.

Linked pathways: Myosin-actin interaction; Blood vessels; Neurons; Myocytes
Diagram labels: Mechanism of action of caffeine on:; A2A; A2B; Calmodulin; Adenylate cyclase; MLCP; sGC; Phosphodiesterases; eNOS; Endothelial cell; Vascular smooth muscle cell
Notes on components:
- ADRA1A: "A1" in source
- ADRA1B: "A1" in source
- ADRA1D: "A1" in source
- ADORA3: "A3" in source
- ADORA2A: "A3" in source
- ADORA2B: "A3" in source
- MYLK: "MLCK" in source
- PPP1CB: "MP" in source
- PPP1R12A: "MP" in source
- PPP1R12C: "MP" in source
- PDE3A: "PDEs" in source
- PDE3B: "PDEs" in source
- PDE4A: "PDEs" in source
- PDE4B: "PDEs" in source
- PDE4D: "PDEs" in source
- NOS3: "eNOS" in source
- GUCY1A2: "sGC" in source
- GUCY1A3 (GUCY1A1): "sGC" in source
- GUCY1B2: "sGC" in source
- CALM1: "Calmodulin" in source
- CALM2: "Calmodulin" in source
- CALM3: "Calmodulin" in source
References:
- Kumar VHS et al. (2019) Caffeine and Clinical Outcomes in Premature Neonates. Children (Basel). PMID 31653108